(R)-pantothenate biosynthesis in Acidovorax sp. (strain JS42)

Class: Cofactor biosynthesis

Sub-pathway: (R)-pantoate from 3-methyl-2-oxobutanoate
Step 1 of 2: 3-methyl-2-oxobutanoate hydroxymethyltransferase, gene panB (Ajs_3499), UniProt A1WBI7, EC 2.1.2.11
  (6R)-5,10-methylene-5,6,7,8-tetrahydrofolate + 3-methyl-2-oxobutanoate + H2O = 2-dehydropantoate + (6S)-5,6,7,8-tetrahydrofolate [RHEA:11824]
  Cofactors: Mg(2+)
  Location: Cytoplasm
  Function: Catalyzes the reversible reaction in which hydroxymethyl group from 5,10-methylenetetrahydrofolate is transferred onto alpha-ketoisovalerate to form ketopantoate.
  Evidence for the pathway: by sequence model

Sub-pathway: beta-alanine from L-aspartate
Step 1 of 1: Aspartate 1-decarboxylase, gene panD (Ajs_3494), UniProt A1WBI2, EC 4.1.1.11
  L-aspartate + H(+) = beta-alanine + CO2 [RHEA:19497]
  Cofactors: pyruvate
  Location: Cytoplasm
  Function: Catalyzes the pyruvoyl-dependent decarboxylation of aspartate to produce beta-alanine.
  Evidence for the pathway: by sequence model

Sub-pathway: (R)-pantothenate from (R)-pantoate and beta-alanine
Step 1 of 1: Pantothenate synthetase, gene panC (Ajs_3500), UniProt A1WBI8, EC 6.3.2.1
  (R)-pantoate + beta-alanine + ATP = (R)-pantothenate + AMP + diphosphate + H(+) [RHEA:10912]
  Location: Cytoplasm
  Evidence for the pathway: by sequence model
